Pathway figure: Pathways regulated by natural compounds involved in cancer cell differentiation and survival
Paper: Recent Advancements in Bioactive Natural Products and Nanoparticle-Mediated Drug Delivery in Cancer Therapy. Sujay Kumar Bhajan, et al. Int J Mol Sci. 2026 Feb;27(3). PMC12897865, F1
Possible Homo sapiens genes, matched automatically to the figure's text: STAT3, BAX, BCL2, TNF

Caption: The pathways regulated by natural compounds involved in cancer cell differentiation and survival. Cancer cells demand the hyperactivation of the JAK/STAT pathway, zeste homolog 2 (EZH2), and Wnt/B-catenin pathway. Curcumin suppresses cancer cell progression by not only inhibiting these pathways but also promoting miR-9 and synergism, which ultimately leads to the prevention of cancer cell survival. Other compounds like Resveratrol and apigenin halt cancer progression by upregulating Bax/Bcl2 and ERK/MAPK pathways, respectively. The combination of apigenin and cisplatin has been proven to be effective against cancer cell differentiation since it upregulates p53. On the other hand, FB1 is negatively affected by another bioactive compound, capsaicin, which downregulates NF-κB (cancer cell upregulator). Moreover, honokiol increases the synthesis of TNF-α, IL-6, and IL-1β, while downregulating cyclooxygenase-2 and prostaglandin E2, resulting in a challenging environment for cancer cells. This figure was made by Anup Kumar Bishwas and Created in BioRender. Md. M.N. Azim (2026) https://app.biorender.com/illustrations/693be81010e69a66bcaff066, accessed on 20 January 2026
